# Doxycycline calcium (USP)
KEGG drug D03903

Properties
  Formula: C22H20N2O8. 2Ca
  Exact mass: 520.0471
  Mol weight: 520.56

Efficacy
  Antibacterial, Antiprotozoal, Protein biosynthesis inhibitor

Diseases
  Rocky Mountain spotted fever
  Typhus fever
  Q fever
  Lymphogranuloma venereum
  Psittacosis
  Trachoma
  Relapsing fever
  Chancroid
  Plague
  Tularemia
  Cholera
  Campylobacter fetus infection
  Brucellosis
  Bartonellosis
  Granuloma inguinale
  Anthrax
  Gonorrhea
  Syphilis
  Yaws
  Listeriosis
  Vincent's infection
  Actinomycosis
  Amebiasis
  Severe acne
  Malaria

Targets
  30S ribosomal subunit

Pathways of the targets
  Ribosome (ko03010)

Class
  Antibacterial
  DG01197  Tetracycline antibiotic

Classification
  Anatomical Therapeutic Chemical (ATC) classification > A ALIMENTARY TRACT AND METABOLISM > A01 STOMATOLOGICAL PREPARATIONS > A01A STOMATOLOGICAL PREPARATIONS > A01AB Antiinfectives and antiseptics for local oral treatment > A01AB22 Doxycycline
  Anatomical Therapeutic Chemical (ATC) classification > J ANTIINFECTIVES FOR SYSTEMIC USE > J01 ANTIBACTERIALS FOR SYSTEMIC USE > J01A TETRACYCLINES > J01AA Tetracyclines > J01AA02 Doxycycline
  USP drug classification > Antibacterials > Tetracyclines > Doxycycline
  Drug groups > Antibacterial > DG01197  Tetracycline antibiotic > DG00008  Doxycycline
  Antimicrobials > Antibacterials > Protein biosynthesis inhibitor > Tetracycline

Comment
  ATC code: A01AB22 J01AA02
  Chemical structure group: DG00008
  Product (DG00008): D00307<US> D02129<JP/US>

Cross-references
  CAS: 94088-85-4
  PubChem: 17397986
  LigandBox: D03903
  NIKKAJI: J290.632E
